MNXR199376: reaction in the MetaNetX namespace

Reaction: PLP-D-cycloserine ketimine = PLP-D-cycloserine isoxazole + H(+)
Mass and charge balanced.
Compounds:
- PLP-D-cycloserine ketimine (MNXM1559528; metacycM:CPD-24779), C11H12N3O7P, charge -2, SMILES CC1=C(O)C(C/N=C2\CO[NH+]=C2[O-])=C(COP(=O)([O-])[O-])C=N1
- PLP-D-cycloserine isoxazole (MNXM1559529; metacycM:CPD-24780), C11H11N3O7P, charge -3, SMILES CC1=C(O)C(CNC2=CON=C2[O-])=C(COP(=O)([O-])[O-])C=N1
- H(+) (MNXM1; mnx:PROTON), H, charge 1, SMILES [H+]

The same reaction in each source database:
- MetaCyc RXN-22546: PLP-D-cycloserine ketimine <=> PLP-D-cycloserine isoxazole + H+
